bixin biosynthesis

Organisms with evidence: Bixa orellana
Source: PlantCyc 17.0

Steps:
1. all-trans-lycopene + 2 dioxygen => 2 sulcatone + bixin aldehyde (EC 1.13.12; RXN-8236)
   enzyme: lycopene cleavage oxygenase [Bixa orellana], encoded by LCO; evidence: PMID 12829782. Note: The cDNA encoding the Bixa orellana lycopene cleavage oxygenase gene was first identified by RT-PCR using primers derived from the two peptide sequences of saffron zeaxanthin cleavage (di)oxygenase (ZCD). The full-length cDNA was then expressed in E. coli and purified to confirm its enzymatic activity: the gene product was tested for its ability to catalyze the oxidative cleavage of all-trans-lycopene, β-carotene and zeaxanthin. Of the three substrates tested, only lycopene resulted in the formation of bixin aldehyde.
2. bixin aldehyde + H2O + NAD+ => norbixin + NADH + H+ (EC 1.2.1; RXN-8237)
   enzyme: bixin aldehyde dehydrogenase [Bixa orellana], encoded by BADH; evidence: PMID 12829782. Note: The cDNA encoding the Bixa orellana bixin aldehyde dehydrogenase gene was first identified by RT-PCR using primers derived from a variety of plant aldehyde dehydrogenases. The full-length cDNA was then expressed in E. coli and purified to confirm its enzymatic activity: the gene product was incubated with bixin aldehyde and shown to catalyze the formation of norbixin.
3. S-adenosyl-L-methionine + norbixin => bixin + S-adenosyl-L-homocysteine (EC 2.1.1; RXN-8238)
   enzyme: norbixin methyltransferase [Bixa orellana], encoded by nBMT; evidence: PMID 12829782. Note: The cDNA encoding the Bixa orellana norbixin methyltransferase gene was first identified by RT-PCR using primers derived from a variety of plant methyltransferases. The full-length cDNA was then expressed in E. coli and purified to confirm its enzymatic activity: the gene product was incubated with norbixin and shown to catalyze the formation of bixin. In addition, small amount of bixin dimethyl ester were detected, suggesting that the enzyme can also catalyze S-adenosyl-L-methionine + bixin => bixin dimethyl ester + S-adenosyl-L-homocysteine.
4. S-adenosyl-L-methionine + bixin => bixin dimethyl ester + S-adenosyl-L-homocysteine (EC 2.1.1; RXN-8239)
   enzyme: bixin methyltransferase [Bixa orellana], encoded by nBMT; evidence: PMID 12829782. Note: The cDNA encoding the Bixa orellana norbixin methyltransferase gene was first identified by RT-PCR using primers derived from a variety of plant methyltransferases. The full-length cDNA was then expressed in E. coli and purified to confirm its enzymatic activity: the gene product was incubated with norbixin and shown to catalyze the formation of bixin. In addition, small amount of bixin dimethyl ester were detected, suggesting that the enzyme can also catalyze S-adenosyl-L-methionine + bixin => bixin dimethyl ester + S-adenosyl-L-homocysteine.

Genes (3): LCO, BADH, nBMT

Identifier: PWY-5305
Pathway class: Apocarotenoid Biosynthesis
Linked pathways: all-trans-lycopene -> superpathway of carotenoid biosynthesis in plants
Expected taxonomic range: Magnoliopsida
References: PMID 12829782, 14624856

Summary:
General Information: Bixin, also known as 'annatto', is a pigment synthesized naturally by a single terrestrial plant, Bixa orellana, native from the tropical Americas (and widely cultivated and naturalized elsewhere in the tropics). The annatto tree produces this carotenoid-based dye which is extracted from its seeds. Mayas and Aztecs used the annatto extract to dye textiles and use as cosmetic (body dye and lipstick); it was also used as a food colorant in the cocoa drink, cacahuatl. Additionally, annatto was being used in traditional medicine to cure diabetes, as an antimicrobial, against snake bites or sunburns. In its current applications, annatto is used mostly as a food colorant of cheese and other dairy products such as margarine and butter. It is also still used in the cosmetic industry for body care products. The pigments are found on the surface of the seeds where they accumulate in a resinous, oily substance. This covering contains a variety of pigments including bixin dimethyl ester and a variety of apocarotenoid; however, the two main constituents of industrial relevance are the water-soluble apocarotenoid norbixin and the oil-soluble apocarotenoid ester bixin. The former is a strong colorant: one liter of a 1% norbixin solution is sufficient for the coloring of 16 tonnes of cheese [PMID 14624856]; the latter is also used for the coloring of dairy products, but more specifically those with high contents of fatty acids, it is also used in the cosmetic industry and as a dye for leather. This pathway: all the genes and enzymes required for the biosynthesis of the compounds aforementioned have been identified [PMID 12829782]. The biosynthesis of the apocarotenoid ester bixin from lycopene requires three enzymatic steps involving a lycopene cleavage oxygenase, bixin aldehyde dehydrogenase and a norbixin methyltransferase. Although these enzymes have been demonstrated to catalyze the required reactions, no specific kinetic studies have been performed to date.
